4-[2-(5-carboxy-2-hydroxy-3-methoxyphenyl)-2-oxoethylidene]-2-hydroxy-2-pentenedioate 5-carboxy-2-hydroxy-3-methoxybenzoylhydrolase
KEGG reaction R09277

[Equation]
4-[2-(5-Carboxy-2-hydroxy-3-methoxyphenyl)-2-oxoethylidene]-2-hydroxy-2-pentenedioate + H2O <=> 5-Carboxyvanillic acid + 4-Methylene-2-oxoglutarate

[Compounds]
- H2O (C00001, H2O)
- 4-Methylene-2-oxoglutarate (C06035, C6H6O5)
- 5-Carboxyvanillic acid (C18338, C9H8O6)
- 4-[2-(5-Carboxy-2-hydroxy-3-methoxyphenyl)-2-oxoethylidene]-2-hydroxy-2-pentenedioate (C18349, C15H12O10)

[Substrate-product pairs]
- 5-Carboxyvanillic acid / 4-[2-(5-Carboxy-2-hydroxy-3-methoxyphenyl)-2-oxoethylidene]-2-hydroxy-2-pentenedioate (RC00757)
- 4-Methylene-2-oxoglutarate / 4-[2-(5-Carboxy-2-hydroxy-3-methoxyphenyl)-2-oxoethylidene]-2-hydroxy-2-pentenedioate (RC02478)

[Pathways]
- Aminobenzoate degradation (map00627)
- Microbial metabolism in diverse environments (map01120)

[Orthologs]
- OH-DDVA meta-cleavage compound hydrolase (ligY, K15062)

[Comment]
- hydrolase, ligY
